# SLC27A2
Organism: Homo sapiens
Protein name: Long-chain fatty acid transport protein 2

Ligands in cell-cell communication lists:
1. Elaidic acid: listed by MEBOCOST; metabolite transporter
2. Myristic acid: listed by MEBOCOST; metabolite transporter
3. Palmitoleic acid: listed by MEBOCOST; metabolite transporter
4. Tetracosanoic acid: listed by MEBOCOST; metabolite transporter